EC 1.14.16.1: phenylalanine 4-monooxygenase (BRENDA) (part 9 of 12)

Variants (continued):
- R111X (the mutation is associated with phenylketonuria); Homo sapiens [Lee 2008, Yu 2014]
- R155H (the mutant displays low PAH activity and decreased apparent affinity for L-Phe yet is observed in mild hyperphenylalaninaemia, mutant does not display kinetic instability, as it is stabilized by (6R)-L-erythro-5,6,7,8-tetrahydrobiopterin similarly to wild type enzyme); Homo sapiens [Dobrowolski 2009b]
- R155H (the mutation is associated with phenylketonuria); Homo sapiens [Yu 2014]
- R157N (the mutant with wild type activity exhibits less than 50% of wild type protein level); Homo sapiens [Shi 2012]
- R158Q (heteromeric hPAH (wild-type + mutant) shows: significantly decreased Vmax values compared to wild-type, significantly increased Km values (substrate: S-carboxymethyl-L-cysteine or L-Phe) compared to wild-type); Homo sapiens [Boonyapiwat 2011]
- R158Q (naturally occuring missense mutation causing a severe phenylketonuria phenotype); Homo sapiens [Bercovich 2008b]
- R158Q (the mutant shows 10% activity compared to the wild type enzyme); Homo sapiens [Shen 2016]
- R158Q (the mutation is associated with phenylketonuria); Homo sapiens [Yu 2014, Reblova 2015]
- R158Q (the mutation leads to mild phenyletonuria); Homo sapiens [Shi 2012]
- R158Q (the mutation results in the classical phenylketonuria phenotype expressing 0.2-1.8% of the wild type PAH activity when using L-phenylalanine as substrate, and has less 0.1% of the wild type PAH activity when S-carboxymethyl-L-cysteine is used as the substrate); Homo sapiens [Steventon 2009b]
- R158Q/R261Q (the mutant shows 23% activity compared to the wild type enzyme); Homo sapiens [Shen 2016]
- R158W (naturally occuring mutation involved in hyperphenylalaninemia and/or in phenylketonuria, overview); Homo sapiens [Daniele 2007]
- R158W (the mutation is associated with phenylketonuria); Homo sapiens [Reblova 2015]
- R176X (the mutation is associated with phenylketonuria); Homo sapiens [Lee 2008, Yu 2014]
- R241C (site-directed mutagenesis, the mutation occurs naturally in humans altering the tetrahydrobiopterin responsiveness, the mutant shows reduced activity and dimer stability compared to the wild-type); Homo sapiens [Kim 2006]
- R241C (the mutation is associated with phenylketonuria); Homo sapiens [Lee 2008, Reblova 2015]
- R241H (the mutation is associated with phenylketonuria); Homo sapiens [Reblova 2015]
- R243Q (exon 7 G728A mutation naturally occuring in phenylketonuria patient from the Cukurova region in Turkey, sequence determination and analysis); Homo sapiens [Lueleyap 2006]
- R243Q (site-directed mutagenesis, the common mutation occurs naturally in phenylketonuria patients from east asia, the mutant shows reduced activity compared to the wild-type, the mutation affects hydrogen binding between the amide nitrogen of R243 and the carbonyl oxygen of Asp129); Homo sapiens [Kim 2006]
- R243Q (the mutant with wild type activity exhibits less than 50% of wild type protein level and leads to classic phenyletonuria); Homo sapiens [Shi 2012]
- R243Q (the mutation is associated with phenylketonuria); Homo sapiens [Lee 2008, Yu 2014, Reblova 2015]
- R243X (exon 6 C727T mutation naturally occuring in phenylketonuria patients from the Cukurova region in Turkey, sequence determination and analysis); Homo sapiens [Lueleyap 2006]
- R252G (the mutant with wild type activity exhibits less than 50% of wild type protein level and leads to classic phenyletonuria); Homo sapiens [Shi 2012]
- R252Q (the mutant with wild type activity exhibits less than 50% of wild type protein level and leads to classic phenyletonuria); Homo sapiens [Shi 2012]
- R252W (naturally occuring missense mutation causing a severe phenylketonuria phenotype); Homo sapiens [Bercovich 2008b]
- R252W (the mutant with wild type activity exhibits less than 50% of wild type protein level and leads to classic phenyletonuria); Homo sapiens [Shi 2012]
- R252W (the mutation is associated with phenylketonuria); Homo sapiens [Reblova 2015]
- R261P (naturally occuring missense mutation causing a mild phenylketonuria phenotype); Homo sapiens [Bercovich 2008b]
- R261P (the mutant shows about 14% activity compared to the wild type enzyme); Homo sapiens [Meisburger 2016]
- R261Q (31% of wild-type phenylalanine hydroxylase activity); Homo sapiens [Leandro 2000]
- R261Q (exon 7 G728A mutation naturally occuring in phenylketonuria patients from the Cukurova region in Turkey, sequence determination and analysis, second most found mutation within 23 patients); Homo sapiens [Lueleyap 2006]
- R261Q (frequent naturally occuring mutation involved in enzyme deficiency and BH4-responsive hyperphenylalaninemia and/or phenylketonuria); Homo sapiens [Zurflueh 2008]
- R261Q (heteromeric hPAH (wild-type + mutant) shows: significantly decreased Vmax values compared to wild-type, significantly increased Km values (substrate: S-carboxymethyl-L-cysteine) no difference in Km (L-Phe) compared to wild-type); Homo sapiens [Boonyapiwat 2011]
- R261Q (naturally occuring missense mutation causing a severe phenylketonuria phenotype); Homo sapiens [Bercovich 2008b]
- R261Q (naturally occuring mutation involved in hyperphenylalaninemia and/or in phenylketonuria, overview); Homo sapiens [Daniele 2007]
- R261Q (naturally occuring mutation involved in hyperphenylalaninemia of heterozygous patients, sequence analysis, the heterologous mutant shows reduced activity compared to the wild-type enzyme); Homo sapiens [Leandro 2006]
- R261Q (naturally occuring mutation involved in phenylketonuria); Homo sapiens [Dobrowolski 2007]
- R261Q (site-directed mutagenesis, the mutant shows reduced activity compared to the wild-type enzyme, but the mutant can be rescued by co-expression of chaperones GroEL and GroES); Homo sapiens [Nascimento 2008]
- R261Q (the S-oxidation of S-carboxymethyl-L-cysteine is dramatically reduced in the 5,6,7,8-tetrahydro-L-biopterin responsive mutant I65T possessing 1.2-2.0% of the wild type PAH activity when S-carboxymethyl-L-cysteine is used as substrate and expressing 23-76% of the wild type PAH activity when L-phenylalanine is used as the substrate); Homo sapiens [Steventon 2009b]
- R261Q (the mutant shows 44% activity compared to the wild type enzyme); Homo sapiens [Shen 2016]
- R261Q (the mutant shows decreased specific activity using L-phenylalanine and S-carboxymethyl-L-cysteine as substrate compared to the wild type enzyme); Homo sapiens [Steventon 2009a]
- R261Q (the mutation is associated with phenylketonuria); Homo sapiens [Yu 2014, Reblova 2015]
- R261Q (the mutation leads to 29% of wild type activity and moderate phenyletonuria); Homo sapiens [Shi 2012]
- R270I (inactive); Homo sapiens [Pecimonova 2017]
- R270K (active-site mutation); Rattus norvegicus [Meisburger 2016]
- R270K (expression in the presence of the chemical chaperone glycerol enhances activity after purification); Homo sapiens [Leandro 2001]
- R270K (naturally occuring mutation involved in hyperphenylalaninemia of heterozygous patients, sequence analysis, the heterologous mutant shows reduced activity compared to the wild-type enzyme); Homo sapiens [Leandro 2006]
- R270K (site-directed mutagenesis, the mutant shows reduced activity compared to the wild-type enzyme, but the mutant can be rescued by co-expression of chaperones GroEL and GroES); Homo sapiens [Nascimento 2008]
- R270K (the mutant shows about 15% activity compared to the wild type enzyme); Homo sapiens [Meisburger 2016]
- R270K (the mutation effectively abolishes binding of L-phenylalanine in the active site and leads to strongly reduced kcat/Km value (10000 down) compared to the wild type enzyme); Rattus norvegicus [Roberts 2014]
- R270K (the mutation is associated with phenylketonuria); Homo sapiens [Reblova 2015]
- R270S (the mutant shows 3% of wild type activity); Homo sapiens [Shi 2012]
- R297C (naturally occuring mutation); Homo sapiens [Daniele 2008]
- R297H (naturally occuring mutation); Homo sapiens [Daniele 2008]
- R297L (naturally occuring mutation and site-directed mutagenesis, the mutant shows 58% reduced activity compared to the wild-type enzyme, analysis of structural alterations); Homo sapiens [Daniele 2008]
- R313P (the mutation is associated with phenylketonuria); Homo sapiens [Yu 2014]
- R408Q (site-directed mutagenesis, the mutation occurs naturally in humans altering the tetrahydrobiopterin responsiveness, the mutant shows reduced activity and dimer stability compared to the wild-type); Homo sapiens [Kim 2006]
- R408Q (the mutant shows 46% activity compared to the wild type enzyme); Homo sapiens [Shen 2016]
- R408Q (the mutant shows 84% of wild type activity); Homo sapiens [Shi 2012]
- R408Q (the mutation is associated with phenylketonuria); Homo sapiens [Reblova 2015]
- R408W (exon 12 C1222T mutation naturally occuring in phenylketonuria patient from the Cukurova region in Turkey, sequence determination and analysis); Homo sapiens [Lueleyap 2006]
- R408W (heteromeric hPAH (wild-type + mutant) shows: significantly decreased Vmax values compared to wild-type, significantly increased Km values (substrate: S-carboxymethyl-L-cysteine or L-Phe) compared to wild-type); Homo sapiens [Boonyapiwat 2011]
- R408W (naturally occuring mutation involved in hyperphenylalaninemia and/or in phenylketonuria, overview); Homo sapiens [Daniele 2007]
- R408W (naturally occuring mutation involved in phenylketonuria); Homo sapiens [Dobrowolski 2007]
- R408W (the mutant is dysfunctional in nearly all biochemical parameters, as evidenced by disease severity in homozygous and hemizygous patients); Homo sapiens [Dobrowolski 2009b]
- R408W (the mutant shows 2% activity compared to the wild type enzyme); Homo sapiens [Shen 2016]
- R408W (the mutant with wild type activity exhibits less than 50% of wild type protein level and leads to classic phenyletonuria); Homo sapiens [Shi 2012]
- R408W (the mutation is associated with phenylketonuria); Homo sapiens [Dobrowolski 2009a, Yu 2014, Reblova 2015]
- R408W (the mutation results in the classical phenylketonuria phenotype expressing 0.2-1.8% of the wild type PAH activity when using L-phenylalanine as substrate, and has less 0.1% of the wild type PAH activity when S-carboxymethyl-L-cysteine is used as the substrate); Homo sapiens [Steventon 2009b]
- R408W/A300S (the mutant shows 18% activity compared to the wild type enzyme); Homo sapiens [Shen 2016]
- R408W/I283F (the mutant shows 2% residual activity compared to the wild type enzyme); Homo sapiens [Bik-Multanowski 2008]
- R408W/I306V (the mutant shows 18% residual activity compared to the wild type enzyme); Homo sapiens [Bik-Multanowski 2008]
- R408W/P281L (inactive); Homo sapiens [Bik-Multanowski 2008]
- R408W/pA403V (the mutant shows 20% residual activity compared to the wild type enzyme); Homo sapiens [Bik-Multanowski 2008]
- R408W/R158Q (the mutant shows 4% activity compared to the wild type enzyme); Homo sapiens [Shen 2016]
- R408W/R158Q (the mutant shows 5% residual activity compared to the wild type enzyme); Homo sapiens [Bik-Multanowski 2008]
- R408W/R261Q (the mutant shows 18% activity compared to the wild type enzyme); Homo sapiens [Shen 2016]
- R408W/R297H (the mutant shows 15% residual activity compared to the wild type enzyme); Homo sapiens [Bik-Multanowski 2008]
- R408W/R408W (inactive); Homo sapiens [Bik-Multanowski 2008]
- R408W/Y414C (the mutant shows 40% activity compared to the wild type enzyme); Homo sapiens [Shen 2016]
- R413P (site-directed mutagenesis, the common mutation occurs naturally in phenylketonuria patients from east asia, the mutant shows reduced activity compared to the wild-type); Homo sapiens [Kim 2006]
- R413P (the mutant shows 3% of wild type activity); Homo sapiens [Shi 2012]
- R413P (the mutation is associated with phenylketonuria); Homo sapiens [Lee 2008, Reblova 2015]
- R53H (site-directed mutagenesis, the mutation occurs naturally in humans altering the tetrahydrobiopterin responsiveness, the mutant shows reduced activity and dimer stability compared to the wild-type); Homo sapiens [Kim 2006]
- R68A (increase of basal activity and affinity for substrate L-phenylalanine); Homo sapiens [Thorolfsson 2003]
- R68G (the mutant shows wild type activity); Homo sapiens [Shi 2012]
- R68S (heteromeric hPAH (wild-type + mutant) shows: significantly decreased Vmax values compared to wild-type, significantly increased Km values (substrate: S-carboxymethyl-L-cysteine) no difference in Km (L-Phe) compared to wild-type); Homo sapiens [Boonyapiwat 2011]
- R68S (the S-oxidation of S-carboxymethyl-L-cysteine is dramatically reduced in the 5,6,7,8-tetrahydro-L-biopterin responsive mutant I65T possessing 1.2-2.0% of the wild type PAH activity when S-carboxymethyl-L-cysteine is used as substrate and expressing 23-76% of the wild type PAH activity when L-phenylalanine is used as the substrate); Homo sapiens [Steventon 2009b]
- R68S (the mutant shows 98% of wild type activity); Homo sapiens [Shi 2012]
- R68S (the mutant shows decreased specific activity using L-phenylalanine and S-carboxymethyl-L-cysteine as substrate compared to the wild type enzyme); Homo sapiens [Steventon 2009a]
- R68S/R408W (naturally occuring mutation in the regulatory domain, that affects enzyme activity and causes an atypical form of phenylketonuria); Homo sapiens [Wang 2007]
- R68V (little decrease in activity); Homo sapiens [Thorolfsson 2003]
- R71C (naturally occuring mutation in the regulatory domain, that affects enzyme activity and is involved in the disorder hyperphenylalaninemia); Homo sapiens [Wang 2007]
- R86S (for the variants R68S and V106A, a Vmax comparable with the activated wild-type PAH is found without L-Phe preincubation, and no further increase is measured when the substrate is present. R68S and V106A without L-Phe preincubation show lower cofactor affinities than the non-activated wild-type PAH. Values are at the same level as determined for the L-Phe preincubated wild-type PAH); Homo sapiens [Gersting 2010]
- S16A (similar Km for tetrahydrobiopterin and activity as wild-type); Rattus norvegicus [Kowlessur 1995]
- S16D (similar Km for tetrahydrobiopterin and activity as wild-type); Rattus norvegicus [Kowlessur 1995]
- S16E (slightly higher Km for tetrahydrobiopterin than wild-type, approx. 3fold higher Vmax with phenylalanine); Rattus norvegicus [Kowlessur 1995]
- S16K (similar Km for tetrahydrobiopterin and activity as wild-type); Rattus norvegicus [Kowlessur 1995]
- S16N (slightly higher Km for tetrahydrobiopterin than wild-type, approx. 3fold higher Vmax with phenylalanine); Rattus norvegicus [Kowlessur 1995]
- S16Q (slightly higher Km for tetrahydrobiopterin than wild-type, similar Vmax with phenylalanine); Rattus norvegicus [Kowlessur 1995]
- S196Y (the mutant shows about 20% activity compared to the wild type enzyme); Homo sapiens [Meisburger 2016]
- S230P (the mutant shows strongly decreased activity and a marked decrease in the affinity for L-phenylalanine); Chromobacterium violaceum [Ronau 2013]
- S231F (the missense phenylalanine hydroxylase gene mutation causes complete loss of enzymatic activity in vitro (residual enzyme activity in vitro is about 1%) as it drastically reduces stability and activity of the PAH enzyme, the mutant enzyme is not activated by pre-incubation with L-phenylalanine substrate); Homo sapiens [Stojiljkovic 2009]
- S251A (truncated enzyme containing the catalytic domain, no tyrosine hydroxylation activity); Rattus norvegicus [Daubner 2000]
- S251A/H264Q (truncated enzyme containing the catalytic domain, no tyrosine hydroxylation activity); Rattus norvegicus [Daubner 2000]
- S251A/H264Q/V379D (truncated enzyme containing the catalytic domain, mutant shows tyrosine hydroxylation activity); Rattus norvegicus [Daubner 2000]
- S251A/H264Q/Y277H (truncated enzyme containing the catalytic domain, no tyrosine hydroxylation activity); Rattus norvegicus [Daubner 2000]
- S251A/H264Q/Y277H/A322S (truncated enzyme containing the catalytic domain, no tyrosine hydroxylation activity); Rattus norvegicus [Daubner 2000]
- S251A/H264Q/Y277H/A322S/V379D (truncated enzyme containing the catalytic domain, mutant shows tyrosine hydroxylation activity); Rattus norvegicus [Daubner 2000]
- S251A/H264Q/Y277H/A322S/V379D/Y356H (truncated enzyme containing the catalytic domain, mutant shows tyrosine hydroxylation activity); Rattus norvegicus [Daubner 2000]
- S251A/H264Q/Y277H/A322S/V379D/Y356H/L293M (truncated enzyme containing the catalytic domain, mutant shows tyrosine hydroxylation activity); Rattus norvegicus [Daubner 2000]
- S251A/H264Q/Y277H/V379D (truncated enzyme containing the catalytic domain, mutant shows tyrosine hydroxylation activity); Rattus norvegicus [Daubner 2000]
- S251A/V379D (truncated enzyme containing the catalytic domain, mutant shows tyrosine hydroxylation activity); Rattus norvegicus [Daubner 2000]
- S310F (the mutation is associated with phenylketonuria); Homo sapiens [Reblova 2015]
- S348L (instable enzyme forming aggregates after expression in Escherichia coli in the presence of GroESL); Homo sapiens [Gamez 2000]
- S349A (the mutation is associated with phenylketonuria); Homo sapiens [Reblova 2015]
- S349L (inactive); Homo sapiens [Shi 2012]
- S349P (inactive); Homo sapiens [Shi 2012]
- S349P (naturally occuring missense mutation causing a severe phenylketonuria phenotype); Homo sapiens [Bercovich 2008b]
- S349P (the mutant shows 1% of wild type activity); Homo sapiens [Shi 2012]
- S349P (the mutation is associated with phenylketonuria); Homo sapiens [Reblova 2015]
- S350Y (inactive); Homo sapiens [Pecimonova 2017]
- S391I (site-directed mutagenesis, the mutation occurs naturally in phenylketonuria patients from Korea, inactive mutant); Homo sapiens [Kim 2006]
- T254A (the mutant shows decreased activity and a marked decrease in the affinity for L-phenylalanine); Chromobacterium violaceum [Ronau 2013]
- T278I (the mutation is associated with phenylketonuria); Homo sapiens [Lee 2008]
- T380M (the mutant shows about 25% activity compared to the wild type enzyme); Homo sapiens [Meisburger 2016]
- T427P (increase in the amount of oligomeric forms higher than tetramers after preincubation of a mixture of dimeric and tetrameric forms with phenylalanine, tetrameric form exhibits approx. 50% of wild-type tetramer phenylalanine hydroxylase activity); Homo sapiens [Bjorgo 2001]
- T427P (low basal activity, little activation by preincubation with substrate, no kinetic cooperativity); Homo sapiens [Stokka 2004]
- T63P (the mutation is associated with phenylketonuria); Homo sapiens [Patel 2016]
- V106A (for the variants R68S and V106A, a Vmax comparable with the activated wild-type PAH is found without L-Phe preincubation, and no further increase is measured when the substrate is present. R68S and V106A without L-Phe preincubation show lower cofactor affinities than the non-activated wild-type PAH. Values are at the same level as determined for the L-Phe preincubated wild-type PAH); Homo sapiens [Gersting 2010]
- V245A (the mutant shows 50% activity compared to the wild type enzyme); Homo sapiens [Shen 2016]
- V245A/R261Q (the mutant shows 55% activity compared to the wild type enzyme); Homo sapiens [Shen 2016]
- V379D (site-directed mutagenesis of catalytic core mutant DELTA117PheH, the isotopic effects of substrates [4-2H]-, [3,5-2H2]-, and 2H5-phenylalanine are altered compared to the wild-type enzyme, overview); Rattus norvegicus [Pavon 2006]
- V379D (truncated enzyme containing the catalytic domain, mutant shows tyrosine hydroxylation activity); Rattus norvegicus [Daubner 2000]
- V379D/H264Q (the mutant shows significant activity at tyrosine hydroxylation and a 3000fold decrease in preference for phenylalanine over tyrosine as the substrate); Homo sapiens [Daubner 2013]
- V388M (30% of wild-type phenylalanine hydroxylase activity); Homo sapiens [Leandro 2000]
- V388M (40% activity after expression in Escherichia coli in the absence of GroESL, 82% in the presence of GroESL, 78% activity after expression in COS cells at 27°C); Homo sapiens [Gamez 2000]
- V388M (expression in the presence of the chemical chaperone glycerol enhances activity after purification); Homo sapiens [Leandro 2001]
- V388M (heteromeric hPAH (wild-type + mutant) shows: significantly decreased Vmax values compared to wild-type, significantly increased Km values (substrate: S-carboxymethyl-L-cysteine or L-Phe) compared to wild-type); Homo sapiens [Boonyapiwat 2011]
- V388M (naturally occuring mutation involved in hyperphenylalaninemia of heterozygous patients, sequence analysis, the heterologous mutant shows reduced activity compared to the wild-type enzyme); Homo sapiens [Leandro 2006]
- V388M (site-directed mutagenesis, the mutant shows reduced activity compared to the wild-type enzyme, but the mutant can be rescued by co-expression of chaperones GroEL and GroES); Homo sapiens [Nascimento 2008]
- V388M (the S-oxidation of S-carboxymethyl-L-cysteine is dramatically reduced in the 5,6,7,8-tetrahydro-L-biopterin responsive mutant I65T possessing 1.2-2.0% of the wild type PAH activity when S-carboxymethyl-L-cysteine is used as substrate and expressing 23-76% of the wild type PAH activity when L-phenylalanine is used as the substrate); Homo sapiens [Steventon 2009b]
- V388M (the mutant shows decreased specific activity using L-phenylalanine and S-carboxymethyl-L-cysteine as substrate compared to the wild type enzyme); Homo sapiens [Steventon 2009a]
- V388M (the mutation is associated with phenylketonuria); Homo sapiens [Lee 2008, Reblova 2015]
- W179/L98Y (the mutant shows 46% activity with L-phenylalanine and 1207% activity with L-tryptophan compared to the wild type enzyme); Xanthomonas campestris [Carluccio 2016]
- W179F (the mutant shows 80% activity with L-phenylalanine and 1739% activity with L-tryptophan compared to the wild type enzyme); Xanthomonas campestris [Carluccio 2016]
- W179F/L98Y/Y231C (the mutant shows 17% activity with L-phenylalanine and 570% activity with L-tryptophan compared to the wild type enzyme); Xanthomonas campestris [Carluccio 2016]
- W179F/Y231C (the mutant shows 52% activity with L-phenylalanine and 952% activity with L-tryptophan compared to the wild type enzyme); Xanthomonas campestris [Carluccio 2016]
- W180A (the mutant shows 66% relative L-tryptophan hydroxylation activity compared to the wild type enzyme); Chromobacterium violaceum [Kino 2009]
- W180C (the mutant shows 119% relative L-tryptophan hydroxylation activity compared to the wild type enzyme); Chromobacterium violaceum [Kino 2009]
- W180D (the mutant shows 3% relative L-tryptophan hydroxylation activity compared to the wild type enzyme); Chromobacterium violaceum [Kino 2009]
- W180E (the mutant shows 6% relative L-tryptophan hydroxylation activity compared to the wild type enzyme); Chromobacterium violaceum [Kino 2009]
- W180F (the mutant shows 204% relative L-tryptophan hydroxylation activity compared to the wild type enzyme); Chromobacterium violaceum [Kino 2009]
- W180G (the mutant shows 8% relative L-tryptophan hydroxylation activity compared to the wild type enzyme); Chromobacterium violaceum [Kino 2009]
- W180H (the mutant shows 73% relative L-tryptophan hydroxylation activity compared to the wild type enzyme); Chromobacterium violaceum [Kino 2009]
- W180I (the mutant shows 113% relative L-tryptophan hydroxylation activity compared to the wild type enzyme); Chromobacterium violaceum [Kino 2009]
- W180K (the mutant shows 4% relative L-tryptophan hydroxylation activity compared to the wild type enzyme); Chromobacterium violaceum [Kino 2009]
- W180L (the mutant shows 174% relative L-tryptophan hydroxylation activity compared to the wild type enzyme); Chromobacterium violaceum [Kino 2009]
- W180M (the mutant shows 166% relative L-tryptophan hydroxylation activity compared to the wild type enzyme); Chromobacterium violaceum [Kino 2009]
- W180N (the mutant shows 49% relative L-tryptophan hydroxylation activity compared to the wild type enzyme); Chromobacterium violaceum [Kino 2009]
- W180P (the mutant shows 15% relative L-tryptophan hydroxylation activity compared to the wild type enzyme); Chromobacterium violaceum [Kino 2009]
- W180Q (the mutant shows 17% relative L-tryptophan hydroxylation activity compared to the wild type enzyme); Chromobacterium violaceum [Kino 2009]
- W180R (the mutant shows 85% relative L-tryptophan hydroxylation activity compared to the wild type enzyme); Chromobacterium violaceum [Kino 2009]
- W180S (the mutant shows 46% relative L-tryptophan hydroxylation activity compared to the wild type enzyme); Chromobacterium violaceum [Kino 2009]
- W180T (the mutant shows 44% relative L-tryptophan hydroxylation activity compared to the wild type enzyme); Chromobacterium violaceum [Kino 2009]
- W180V (the mutant shows 155% relative L-tryptophan hydroxylation activity compared to the wild type enzyme); Chromobacterium violaceum [Kino 2009]
- W180Y (the mutant shows 115% relative L-tryptophan hydroxylation activity compared to the wild type enzyme); Chromobacterium violaceum [Kino 2009]
- W187X (the mutation is associated with phenylketonuria); Homo sapiens [Lee 2008]
- Y138A (the mutant shows reduced catalytic efficiency (about 38%) compared to the wild type enzyme); Homo sapiens [Leandro 2017a]
- Y138E (the mutant shows reduced catalytic efficiency (about 15%) compared to the wild type enzyme); Homo sapiens [Leandro 2017a]
- Y138F (the mutant shows reduced catalytic efficiency (about 55%) compared to the wild type enzyme); Homo sapiens [Leandro 2017a]
- Y138K (the mutant shows severely reduced catalytic efficiency (about 5%) compared to the wild type enzyme); Homo sapiens [Leandro 2017a]
- Y155A (the mutant shows decreased activity and a marked decrease in the affinity for L-phenylalanine); Chromobacterium violaceum [Ronau 2013]
- Y166X (the mutation is associated with phenylketonuria); Homo sapiens [Dobrowolski 2009a, Yu 2014]
- Y168H (the mutation is associated with phenylketonuria); Homo sapiens [Brenner 2008]
- Y179A (stability and metal binding comparable to wild-type, kcat-value one order of magnitude lower than wild-type, KM-value of L-phenylalanine increases by 10-fold); Chromobacterium violaceum [Zoidakis 2004]
- Y179F (stability and metal binding comparable to wild-type, kcat-value one order of magnitude lower than wild-type); Chromobacterium violaceum [Zoidakis 2004]
- Y204C (the mutant shows wild type activity); Homo sapiens [Meisburger 2016]
- Y204C (the mutation is associated with phenylketonuria); Homo sapiens [Lee 2008, Reblova 2015]
- Y277D (inactive); Homo sapiens [Shi 2012]
- Y277H (mutant of full length enzyme, no tyrosine hydroxylation activity); Rattus norvegicus [Daubner 2000]

References:
[Daubner 2000] Daubner, S.C.; Melendez, J.; Fitzpatrick, P.F. Reversing the substrate specificities of phenylalanine and tyrosine hydroxylase: aspartate 425 of tyrosine hydroxylase is essential for L-DOPA formation (2000), Biochemistry, 39, 9652-9661.
[Kowlessur 1995] Kowlessur, D.; Yang, X.J.; Kaufman, S. Further studies of the role of Ser-16 in the regulation of the activity of phenylalanine hydroxylase (1995), Proc. Natl. Acad. Sci. USA, 92, 4743-4747.
[Gamez 2000] Gamez, A.; Perez, B.; Ugarte, M.; Desviat, L.R. Expression analysis of phenylketonuria mutations: effect on folding and stability of the phenylalanine hydroxylase protein (2000), J. Biol. Chem., 275, 29737-29742.
[Leandro 2000] Leandro, P.; Rivera, I.; Lechner, M.C.; de Almeida, I.T.; Konecki, D. The V388M mutation results in a kinetic variant form of phenylalanine hydroxylase (2000), Mol. Genet. Metab., 69, 204-212.
[Leandro 2001] Leandro, P.; Lechner, M.C.; Tavares de Almeida, I.; Konecki, D. Glycerol increases the yield and activity of human phenylalanine hydroxylase mutant enzymes produced in a prokaryotic expression system (2001), Mol. Genet. Metab., 73, 173-178.
[Bjorgo 2001] Bjorgo, E.; De Carvalho, R.M.N.; Flatmark, T. A comparison of kinetic and regulatory properties of the tetrameric and dimeric forms of wild-type and Thr427->Pro mutant human phenylalanine hydroxylase. Contribution of the flexible hinge region Asp425-Gln429 to the tetramerization and cooperative substrate binding (2001), Eur. J. Biochem., 268, 997-1005.
[Thorolfsson 2003] Thorolfsson, M.; Teigen, K.; Martinez, A. Activation of phenylalanine hydroxylase: effect of substitutions at Arg68 and Cys237 (2003), Biochemistry, 42, 3419-3428.
[Stokka 2004] Stokka, A.J.; Carvalho, R.N.; Barroso, J.F.; Flatmark, T. Probing the role of crystallographically defined/predicted hinge-bending regions in the substrate-induced global conformational transition and catalytic activation of human phenylalanine hydroxylase by single-site mutagenesis (2004), J. Biol. Chem., 279, 26571-26580.
[Zoidakis 2004] Zoidakis, J.; Sam, M.; Volner, A.; Han, A.; Vu, K.; Abu-Omar, M.M. Role of the second coordination sphere residue tyrosine 179 in substrate affinity and catalytic activity of phenylalanine hydroxylase (2004), J. Biol. Inorg. Chem., 9, 289-296.
[Pavon 2006] Pavon, J.A.; Fitzpatrick, P.F. Insights into the catalytic mechanisms of phenylalanine and tryptophan hydroxylase from kinetic isotope effects on aromatic hydroxylation (2006), Biochemistry, 45, 11030-11037.
[Leandro 2006] Leandro, J.; Nascimento, C.; Tavares de Almeida, I.; Leandro, P. Co-expression of different subunits of human phenylalanine hydroxylase: Evidence of negative interallelic complementation (2006), Biochim. Biophys. Acta, 1762, 544-550.
[Kim 2006] Kim, S.W.; Jung, J.; Oh, H.J.; Kim, J.; Lee, K.S.; Lee, D.H.; Park, C.; Kimm, K.; Koo, S.K.; Jung, S.C. Structural and functional analyses of mutations of the human phenylalanine hydroxylase gene (2006), Clin. Chim. Acta, 365, 279-287.
[Lueleyap 2006] Lueleyap, H.U.; Alptekin, D.; Pazarba?i, A.; Kasap, M.; Kasap, H.; Demirhindi, H.; Mungan, N.; Ozer, G.; Froster, U.G. The importance of arginine mutation for the evolutionary structure and function of phenylalanine hydroxylase gene (2006), Mutat. Res., 601, 39-45.
[Daniele 2007] Daniele, A.; Cardillo, G.; Pennino, C.; Carbone, M.T.; Scognamiglio, D.; Correra, A.; Pignero, A.; Castaldo, G.; Salvatore, F. Molecular epidemiology of phenylalanine hydroxylase deficiency in Southern Italy: a 96% detection rate with ten novel mutations (2007), Ann. Hum. Genet., 71, 185-193.
[Daniele 2008] Daniele, A.; Cardillo, G.; Pennino, C.; Carbone, M.T.; Scognamiglio, D.; Esposito, L.; Correra, A.; Castaldo, G.; Zagari, A.; Salvatore, F. Five human phenylalanine hydroxylase proteins identified in mild hyperphenylalaninemia patients are disease-causing variants (2008), Biochim. Biophys. Acta, 1782, 378-384.
[Wang 2007] Wang, L.; Surendran, S.; Michals-Matalon, K.; Bhatia, G.; Tanskley, S.; Koch, R.; Grady, J.; Tyring, S.K.; Stevens, R.C.; Guttler, F.; Matalon, R. Mutations in the regulatory domain of phenylalanine hydroxylase and response to tetrahydrobiopterin (2007), Genet. Test., 11, 174-178.
[Zurflueh 2008] Zurflueh, M.R.; Zschocke, J.; Lindner, M.; Feillet, F.; Chery, C.; Burlina, A.; Stevens, R.C.; Thoeny, B.; Blau, N. Molecular genetics of tetrahydrobiopterin-responsive phenylalanine hydroxylase deficiency (2008), Hum. Mutat., 29, 167-175.
[Bercovich 2008b] Bercovich, D.; Elimelech, A.; Zlotogora, J.; Korem, S.; Yardeni, T.; Gal, N.; Goldstein, N.; Vilensky, B.; Segev, R.; Avraham, S.; Loewenthal, R.; Schwartz, G.; Anikster, Y. Genotype-phenotype correlations analysis of mutations in the phenylalanine hydroxylase (PAH) gene (2008), J. Hum. Genet., 53, 407-418.
[Dobrowolski 2007] Dobrowolski, S.F.; Ellingson, C.; Coyne, T.; Grey, J.; Martin, R.; Naylor, E.W.; Koch, R.; Levy, H.L. Mutations in the phenylalanine hydroxylase gene identified in 95 patients with phenylketonuria using novel systems of mutation scanning and specific genotyping based upon thermal melt profiles (2007), Mol. Genet. Metab., 91, 218-227.
[Nascimento 2008] Nascimento, C.; Leandro, J.; Tavares de Almeida, I.; Leandro, P. Modulation of the activity of newly synthesized human phenylalanine hydroxylase mutant proteins by low-molecular-weight compounds (2008), Protein J., 27, 392-400.
[Lee 2008] Lee, Y.W.; Lee, D.H.; Kim, N.D.; Lee, S.T.; Ahn, J.Y.; Choi, T.Y.; Lee, Y.K.; Kim, S.H.; Kim, J.W.; Ki, C.S. Mutation analysis of PAH gene and characterization of a recurrent deletion mutation in Korean patients with phenylketonuria (2008), Exp. Mol. Med., 40, 533-540.
[Steventon 2009a] Steventon, G.B.; Mitchell, S.C. Phenylalanine 4-monooxygenase and the role of endobiotic metabolism enzymes in xenobiotic biotransformation (2009), Expert. Opin. Drug Metab. Toxicol., 5, 1213-1221.
[Brenner 2008] Brenner, E.; Smagulova, F.; Morozov, I. Independent origin of rare Y168H mutation of human phenylalanine hydroxylase gene in Russia (2008), Genetika, 44, 1435-1437.
[Kino 2009] Kino, K.; Hara, R.; Nozawa, A. Enhancement of L-tryptophan 5-hydroxylation activity by structure-based modification of L-phenylalanine 4-hydroxylase from Chromobacterium violaceum (2009), J. Biosci. Bioeng., 108, 184-189.
[Dobrowolski 2009a] Dobrowolski, S.F.; Borski, K.; Ellingson, C.C.; Koch, R.; Levy, H.L.; Naylor, E.W. A limited spectrum of phenylalanine hydroxylase mutations is observed in phenylketonuria patients in western Poland and implications for treatment with 6R tetrahydrobiopterin (2009), J. Hum. Genet., 54, 335-339.
[Dobrowolski 2009b] Dobrowolski, S.F.; Pey, A.L.; Koch, R.; Levy, H.; Ellingson, C.C.; Naylor, E.W.; Martinez, A. Biochemical characterization of mutant phenylalanine hydroxylase enzymes and correlation with clinical presentation in hyperphenylalaninaemic patients (2009), J. Inherit. Metab. Dis., 32, 10-21.
[Bik-Multanowski 2008] Bik-Multanowski, M.; Pietrzyk, J.; Didycz, B.; Szymczakiewicz-Multanowska, A. Development of a model for assessment of phenylalanine hydroxylase activity in newborns with phenylketonuria receiving tetrahydrobiopterin: A potential for practical implementation (2008), Mol. Genet. Metab., 94, 389-390.
[Steventon 2009b] Steventon, G.B.; Mitchell, S.C.; Perez, B.; Desviat, L.R.; Ugarte, M. The activity of wild type and mutant phenylalanine hydroxylase with respect to the C-oxidation of phenylalanine and the S-oxidation of S-carboxymethyl-L-cysteine (2009), Mol. Genet. Metab., 96, 27-31.
[Stojiljkovic 2009] Stojiljkovic, M.; Perez, B.; Desviat, L.R.; Aguado, C.; Ugarte, M.; Pavlovic, S. The missense p.S231F phenylalanine hydroxylase gene mutation causes complete loss of enzymatic activity in vitro (2009), Protein J., 28, 294-299.
[Gersting 2010] Gersting, S.W.; Staudigl, M.; Truger, M.S.; Messing, D.D.; Danecka, M.K.; Sommerhoff, C.P.; Kemter, K.F.; Muntau, A.C. Activation of phenylalanine hydroxylase induces positive cooperativity toward the natural cofactor (2010), J. Biol. Chem., 285, 30686-30697.
[Boonyapiwat 2011] Boonyapiwat, B.; Mitchell, S.; Steventon, G. Recombinant heteromeric phenylalanine monooxygenase and the oxygenation of carbon and sulfur substrates (2011), J. Pharm. Pharmacol., 63, 558-564.
[Daubner 2013] Daubner, S.C.; Avila, A.; Bailey, J.O.; Barrera, D.; Bermudez, J.Y.; Giles, D.H.; Khan, C.A.; Shaheen, N.; Thompson, J.W.; Vasquez, J.; Oxley, S.P.; Fitzpatrick, P.F. Mutagenesis of a specificity-determining residue in tyrosine hydroxylase establishes that the enzyme is a robust phenylalanine hydroxylase but a fragile tyrosine hydroxylase (2013), Biochemistry, 52, 1446-1455.
[Ronau 2013] Ronau, J.A.; Paul, L.N.; Fuchs, J.E.; Corn, I.R.; Wagner, K.T.; Liedl, K.R.; Abu-Omar, M.M.; Das, C. An additional substrate binding site in a bacterial phenylalanine hydroxylase (2013), Eur. Biophys. J., 42, 691-708.
[Shi 2012] Shi, Z.; Sellers, J.; Moult, J. Protein stability and in vivo concentration of missense mutations in phenylalanine hydroxylase (2012), Proteins, 80, 61-70.
[Roberts 2014] Roberts, K.M.; Khan, C.A.; Hinck, C.S.; Fitzpatrick, P.F. Activation of phenylalanine hydroxylase by phenylalanine does not require binding in the active site (2014), Biochemistry, 53, 7846-7853 .
[Leandro 2017a] Leandro, J.; Stokka, A.J.; Teigen, K.; Andersen, O.A.; Flatmark, T. Substituting Tyr138 in the active site loop of human phenylalanine hydroxylase affects catalysis and substrate activation (2017), FEBS Open Bio, 7, 1026-1036 .
[Pecimonova 2017] Pecimonova, M.; Polak, E.; Csicsay, F.; Reblova, K.; Stojiljkovic, M.; Levarski, Z.; Skultety, L.; Kadasi, L.; Soltysova, A. Functional and structural characterisation of 5 missense mutations of the phenylalanine hydroxylase (2017), Gen. Physiol. Biophys., 36, 361-371 .
[Yu 2014] Yu, W.; He, J.; Yang, X.; Zou, H.; Gui, J.; Wang, R.; Yang, L.; Wang, Z.; Lei, Q. Characterization of phenylalanine hydroxylase gene mutations in phenylketonuria in Xinjiang of China (2014), Int. J. Clin. Exp. Med., 7, 4406-4412 .
[Meisburger 2016] Meisburger, S.P.; Taylor, A.B.; Khan, C.A.; Zhang, S.; Fitzpatrick, P.F.; Ando, N. Domain movements upon activation of phenylalanine hydroxylase characterized by crystallography and chromatography-coupled small-angle X-ray scattering (2016), J. Am. Chem. Soc., 138, 6506-6516 .
[Carluccio 2016] Carluccio, C.; Fraternali, F.; Salvatore, F.; Fornili, A.; Zagari, A. Towards the identification of the allosteric Phe-binding site in phenylalanine hydroxylase (2016), J. Biomol. Struct. Dyn., 34, 497-507 .
[Reblova 2015] Reblova, K.; Kulhanek, P.; Fajkusova, L. Computational study of missense mutations in phenylalanine hydroxylase (2015), J. Mol. Model., 21, 70 .
[Shen 2016] Shen, N.; Heintz, C.; Thiel, C.; Okun, J.G.; Hoffmann, G.F.; Blau, N. Co-expression of phenylalanine hydroxylase variants and effects of interallelic complementation on in vitro enzyme activity and genotype-phenotype correlation (2016), Mol. Genet. Metab., 117, 328-335 .
[Patel 2016] Patel, D.; Kopec, J.; Fitzpatrick, F.; McCorvie, T.J.; Yue, W.W. Structural basis for ligand-dependent dimerization of phenylalanine hydroxylase regulatory domain (2016), Sci. Rep., 6, 23748 .